One subsystem of iRC1080, a genome-scale metabolic model of Chlamydomonas reinhardtii: 19 reactions and 12 genes.

reaction | equation | compartment | EC | gene rule | PMID
Succinate-semialdehyde:NAD+ oxidoreductase, mitochondria | H2O + Nicotinamide adenine dinucleotide + Succinic semialdehyde => 2 H+ + Nicotinamide adenine dinucleotide - reduced + Succinate | mitochondria | 1.2.1.16, 1.2.1.24 | CRv4_Au5_s8_g15095_t1 | -
2-Acetolactate pyruvate-lyase (carboxylating), chloroplast | 2-(alpha-Hydroxyethyl)thiamine diphosphate + Pyruvate => (S)-2-Acetolactate + Thiamine diphosphate | chloroplast | 2.2.1.6 | CRv4_Au5_s23_g9893_t1 and CRv4_Au5_s29_g10106_t1 | -
2-Acetolactate pyruvate-lyase (carboxylating), mitochondria | 2-(alpha-Hydroxyethyl)thiamine diphosphate + Pyruvate => (S)-2-Acetolactate + Thiamine diphosphate | mitochondria | 2.2.1.6 | CRv4_Au5_s23_g9893_t1 and CRv4_Au5_s29_g10106_t1 | -
Acetyl-CoA:butyrate-CoA transferase | Acetyl-CoA + Butyrate (n-C4:0) <=> Acetate + Butanoyl-CoA | cytosol | 2.8.3.8 | - | -
Acyl-CoA dehydrogenase (butanoyl-CoA) | Crotonoyl-CoA + H+ + Nicotinamide adenine dinucleotide - reduced <=> Butanoyl-CoA + Nicotinamide adenine dinucleotide | cytosol | 1.3.1.44, 1.3.99.2, 1.3.1.9 | CRv4_Au5_s6_g13324_t1 | -
Butyryl-coA reductase (NADH) | Butanal + Coenzyme A + Nicotinamide adenine dinucleotide => Butanoyl-CoA + H+ + Nicotinamide adenine dinucleotide - reduced | cytosol | 1.2.1.87, 1.2.1.57, 1.2.1.10 | CRv4_Au5_s20_g8212_t1 | -
Butanal:NAD+ oxidoreductase (CoA-acylating), chloroplast | Butanal + Coenzyme A + Nicotinamide adenine dinucleotide => Butanoyl-CoA + H+ + Nicotinamide adenine dinucleotide - reduced | chloroplast | 1.2.1.87, 1.2.1.57, 1.2.1.10 | CRv4_Au5_s20_g8212_t1 | -
Butanol synthase | Butanal + H+ + Nicotinamide adenine dinucleotide - reduced => 1-Butanol + Nicotinamide adenine dinucleotide | cytosol | 1.1.1.- | CRv4_Au5_s2_g9503_t1 | -
Butanol synthase (NADPH) | Butanal + H+ + Nicotinamide adenine dinucleotide phosphate - reduced => 1-Butanol + Nicotinamide adenine dinucleotide phosphate | cytosol | 1.1.1.21, 1.1.1.2, 1.1.1.-, 1.1.1.188, 1.1.1.1 | CRv4_Au5_s2_g9503_t1 | -
(3R)-3-Hydroxybutanoyl-CoA hydro-lyase | (R)-3-Hydroxybutyryl-CoA <=> Crotonoyl-CoA + H2O | cytosol | 4.2.1.55 | CRv4_Au5_s2_g8635_t1 | -
3-hydroxyacyl-CoA dehydratase (3-hydroxybutanoyl-CoA) | (S)-3-Hydroxybutanoyl-CoA <=> Crotonoyl-CoA + H2O | cytosol | 4.2.1.150, 4.2.1.17, 4.2.1.55 | CRv4_Au5_s16_g6952_t1 or CRv4_Au5_s2_g8635_t1 | -
3-Hydroxybutanoate:NAD+ oxidoreductase, mitochondria | (R)-3-Hydroxybutanoate + Nicotinamide adenine dinucleotide <=> Acetoacetate + H+ + Nicotinamide adenine dinucleotide - reduced | mitochondria | 1.1.1.30 | CRv4_Au5_s7_g14479_t1 | -
3-Hydroxybutanoate:NAD+ oxidoreductase, glyoxysome | (R)-3-Hydroxybutanoate + Nicotinamide adenine dinucleotide <=> Acetoacetate + H+ + Nicotinamide adenine dinucleotide - reduced | peroxisome/glyoxysome | 1.1.1.30 | CRv4_Au5_s7_g14479_t1 | -
Succinate-semialdehyde:NAD+ oxidoreductase, chloroplast | H2O + Nicotinamide adenine dinucleotide + Succinic semialdehyde => 2 H+ + Nicotinamide adenine dinucleotide - reduced + Succinate | chloroplast | 1.2.1.16, 1.2.1.24 | CRv4_Au5_s8_g15095_t1 | -
3-Hydroxybutanoyl-CoA hydro-lyase, mitochondria | (S)-3-Hydroxybutanoyl-CoA <=> Crotonoyl-CoA + H2O | mitochondria | 4.2.1.150, 4.2.1.17, 4.2.1.55 | CRv4_Au5_s10_g896_t1 or CRv4_Au5_s16_g6952_t1 or CRv4_Au5_s3_g10962_t1 | -
3-hydroxyacyl-CoA dehydrogenase (acetoacetyl-CoA) | (S)-3-Hydroxybutanoyl-CoA + Nicotinamide adenine dinucleotide => Acetoacetyl-CoA + H+ + Nicotinamide adenine dinucleotide - reduced | cytosol | 1.1.1.35 | CRv4_Au5_s16_g6952_t1 | -
3-Hydroxybutanoyl-CoA:NADP+ oxidoreductase | Acetoacetyl-CoA + H+ + Nicotinamide adenine dinucleotide phosphate - reduced <=> (S)-3-Hydroxybutanoyl-CoA + Nicotinamide adenine dinucleotide phosphate | cytosol | 1.1.1.35, 1.1.1.157 | CRv4_Au5_s12_g3750_t1 | -
3-Hydroxybutanoyl-CoA:NADP+ oxidoreductase, mitochondria | Acetoacetyl-CoA + H+ + Nicotinamide adenine dinucleotide phosphate - reduced <=> (S)-3-Hydroxybutanoyl-CoA + Nicotinamide adenine dinucleotide phosphate | mitochondria | 1.1.1.35, 1.1.1.157 | CRv4_Au5_s12_g3750_t1 | -
3-Hydroxybutanoyl-CoA:NAD+ oxidoreductase, mitochondria | (S)-3-Hydroxybutanoyl-CoA + Nicotinamide adenine dinucleotide => Acetoacetyl-CoA + H+ + Nicotinamide adenine dinucleotide - reduced | mitochondria | 1.1.1.35 | CRv4_Au5_s16_g6952_t1 or CRv4_Au5_s3_g10962_t1 | -

Subsystem: Butanoate metabolism